A compound

[Properties]
- Formula: C16H14O6
- Exact mass: 302.0790
- Mol weight: 302.28

[Reactions]
- Homoeriodictyol chalcone <=> this compound (R07992)
- Eriodictyol <=> this compound (R08012)

[Pathways]
- Flavonoid biosynthesis (map00941)

[Classification]
- Lipids > PK  Polyketides > PK12 Flavonoids > PK1214 Flavanones
- Phytochemical compounds > Flavonoids > Flavonoids > Flavanones

The compound described above: Homoeriodictyol
KEGG compound C09756
Also called: Eriodictyol 3'-methyl ether

[Cross-references]
- CAS: 446-71-9
- PubChem: 11944
- LIPIDMAPS: LMPK12140449
- KNApSAcK: C00000969
- NIKKAJI: J95.423C
